Rmnd1: innate immunity interactions
Curated in InnateDB. Organism: Mus musculus.

- Complex of 291 interactors (physical association; G3bp1 rna, Mug1 rna, Sepsecs rna, Kif24 rna, Rtn3 rna, Tmem210 rna, Bpifb5 rna, Bcas1 rna, Mamld1 rna, 4933411K16Rik rna, Mfge8 rna, Tead3 rna, Cope rna, P4htm rna, Dnttip1 rna, Rab11fip2 rna, Dnajc10 rna, Src rna, Fbxo28 rna, Fstl4 rna, Mrpl15 rna, Zc3h10 rna, Mob3b rna, Mt4 rna, Bdkrb1 rna, Hmox1 rna, 6030452D12Rik rna, Ubr3 rna, Ikbke rna, Ctnna1 rna, Dcaf7 rna, Kndc1 rna, Camk1g rna, Dcaf5 rna, Hira rna, Ranbp2 rna, Kpnb1 rna, Mink1 rna, BC025446 rna, 1700019G17Rik rna, Ddx17 rna, Taar9 rna, Pgf rna, Mapk8ip2 rna, Rps2 rna, Slc25a4 rna, Chid1 rna, Slc25a1 rna, Pycrl rna, Tmprss3 rna, Gm6460 rna, Draxin rna, Tnxb rna, Fus rna, Rangap1 rna, Stk17b rna, Gtpbp6 rna, Fgfr4 rna, Miox rna, 2310061C15Rik rna, Tnrc6c rna, Nlrc5 rna, Epn1 rna, Dlst rna, Neu1 rna, Asb13 rna, Rere rna, Luc7l2 rna, Srsf1 rna, Ccnc rna, Ebf4 rna, Chd4 rna, Mknk2 rna, Hadh rna, Scarf2 rna, 2310036O22Rik rna, Acsf2 rna, Cxcr4 rna, Ddi2 rna, Mtch2 rna, Zfp692 rna, Ifngr2 rna, March6 rna, Rundc3a rna, Snhg3 rna, Kpna2 rna, Sox15 rna, BC005537 rna, Hdac10 rna, Pcsk7 rna, Npm3 rna, Pfkl rna, Gabarap rna, Serpina10 rna, Ddx51 rna, Sdk2 rna, Csnk1g2 rna, Pi4ka rna, Rnf115 rna, Sumo3 rna, Gnpat rna, Masp2 rna, Tbrg4 rna, Vamp2 rna, Sdf2l1 rna, Alg9 rna, Cth rna, Parvg rna, Tssk5 rna, Sh3rf1 rna, Zranb2 rna, Sec24c rna, Recql5 rna, Psmd6 rna, Parl rna, Rsl24d1 rna, Rnf5 rna, Mdn1 rna, Rab4b rna, Rexo1 rna, Thumpd3 rna, Atp13a2 rna, Pou2af1 rna, Timm23 rna, Chd3 rna, Tmbim6 rna, Ifrd2 rna, Srsf5 rna, Gnas rna, Smg5 rna, Hnrnpab rna, Mal rna, Pex19 rna, Srpr rna, Rnf4 rna, Olfr1163 rna, Traf2 rna, Bap1 rna, Aspa rna, Shisa5 rna, Acaca rna, Ddx50 rna, Olfr684 rna, Rbx1 rna, Coq6 rna, Dtnb rna, Eif4g1 rna, Morc2a rna, Opn5 rna, Anapc2 rna, Lrrc33 rna, Rabggtb rna, Pdia6 rna, Tcf3 rna, Glt8d1 rna, Wdr61 rna, Inhbb rna, Adnp2 rna, Ilf3 rna, Ubp1 rna, Ranbp3 rna, R3hdm1 rna, Mcm7 rna, Xrn2 rna, Hiat1 rna, Mcm4 rna, Pa2g4 rna, P2rx4 rna, Dand5 rna, Slc29a1 rna, Elovl1 rna, Ccna2 rna, Rbm38 rna, Dtymk rna, Appbp2 rna, ORF61 rna, Mef2d rna, Mkrn1 rna, Tkt rna, Ddx49 rna, Dgkz rna, Amy1 rna, Nat10 rna, Ankzf1 rna, Cabin1 rna, Ptp4a2 rna, Lactb2 rna, Pml rna, Imp3 rna, Polr2d rna, Bst2 rna, Emd rna, 2010204K13Rik rna, D4Wsu53e rna, Lrrc71 rna, Rcl1 rna, Arhgap23 rna, Ahcy rna, Bhlhe40 rna, Cyb5r1 rna, Bag3 rna, Ivns1abp rna, Lphn1 rna, Ak2 rna, Spcs3 rna, Tug1 rna, Nedd8 rna, B4galt1 rna, Pitpnm2 rna, 2410001C21Rik rna, Actc1 rna, Rasal1 rna, Rnf123 rna, TDPOZ1 rna, 1300001I01Rik rna, Xrcc6bp1 rna, Rer1 rna, Cyb5b rna, Pcnp rna, Stmn1 rna, Nup62 rna, Gna11 rna, Ncapd2 rna, Dpp7 rna, Vipas39 rna, Arfgap1 rna, Cd72 rna, Mll2 rna, Klhdc2 rna, Mll3 rna, Rmnd1 rna, 2810008D09Rik rna, Wdr77 rna, Slc35c2 rna, Tlk2 rna, Pdcd6 rna, Irf3 rna, Rgl2 rna, Rrnad1 rna, Clk1 rna, BC005624 rna, Zcchc17 rna, Fermt3 rna, Dync1li1 rna, Ing4 rna, Ace rna, Mettl22 rna, Tef rna, Dnaja3 rna, Pafah1b3 rna, Pdcd11 rna, Atp2a1 rna, Sall1 rna, Ctsa rna, Atg4d rna, Rbm6 rna, Slc25a12 rna, Psmb7 rna, Dctn2 rna, Ino80 rna, Chtop rna, Fbxl3 rna, Bmi1 rna, Csnk1d rna, Arl1 rna, Clcn4-2 rna, Tuba3a rna, Oxct1 rna, Trim25 rna, Tbc1d23 rna, Pnp rna, Mbtd1 rna, Trim11 rna, Akt3 rna, Kif1c rna, Prpsap1 rna, Smap2 rna, Larp1 rna, Olfr456 rna, Supt4h1 rna, Spata2 rna, Uhrf1bp1l rna, Sae1 rna). rna immunoprecipitation, B cell, spleen, PMID 23553835